# Chrne
Organism: Mus musculus
Protein name: Acetylcholine receptor subunit epsilon

Ligands in cell-cell communication lists:
Slurp1 (Secreted Ly-6/uPAR-related protein 1): listed by CellChatDB v2, OmniPath ligrecextra; SLURP signalling; secreted signaling; KEGG: mmu04080
Slurp2 (Secreted Ly-6/uPAR domain-containing protein 2): listed by CellChatDB v2, OmniPath ligrecextra; SLURP signalling; secreted signaling; KEGG: mmu04080
Acetylcholine: listed by MEBOCOST; metabolite receptor
Ach (made or released through Chat+Slc18a3): listed by NeuronChatDB; Neurotransmitter